# dTMP kinase
KEGG ortholog K00943
Symbol: tmk, DTYMK
EC: 2.7.4.9

Reactions catalysed:
- ATP + dTMP <=> ADP + dTDP (R02094)
- ATP + dUMP <=> ADP + dUDP (R02098)

Pathways:
- Pyrimidine metabolism (map00240)
- Metabolic pathways (map01100)
- Nucleotide metabolism (map01232)

Modules:
- Pyrimidine deoxyribonucleotide biosynthesis, UDP => dTTP (M00938)

Diseases:
- Childhood-onset neurodegeneration with progressive microcephaly (H02808)

Functional classification:
- Enzymes > 2. Transferases > 2.7  Transferring phosphorus-containing groups > 2.7.4  Phosphotransferases with a phosphate group as acceptor > 2.7.4.9  dTMP kinase

Genes in model organisms:
- Homo sapiens (human): DTYMK
- Mus musculus (house mouse): Dtymk
- Drosophila melanogaster (fruit fly): CG5757
- Caenorhabditis elegans (nematode): dtmk-1
- Saccharomyces cerevisiae (budding yeast): CDC8
- Arabidopsis thaliana (thale cress): ZEU1
- Escherichia coli K-12 MG1655: tmk
- Bacillus subtilis subsp. subtilis 168: tmk
- Rattus norvegicus (rat): Dtymk
- Danio rerio (zebrafish): dtymk
- Schizosaccharomyces pombe (fission yeast): tmp1
- Oryza sativa japonica (Japanese rice): 4344056
- Mycobacterium tuberculosis H37Rv: tmk
- Pseudomonas aeruginosa PAO1: tmk
- Synechocystis sp. PCC 6803: slr0379

Cross-references:
- COG: COG0125
- GO: 0004798

References:
- Su JY and Sclafani RA. Molecular cloning and expression of the human deoxythymidylate kinase gene in yeast. Nucleic Acids Res 19:823-7 (1991) PMID:2017365
- Reynes JP et al. Escherichia coli thymidylate kinase: molecular cloning, nucleotide sequence, and genetic organization of the corresponding tmk locus. J Bacteriol 178:2804-12 (1996) PMID:8631667
